Candidate Homo sapiens genes, from OCR of the figure and alias matching: BCL10, MALT1, IL1B

Caption: Model: A similar CARMA-Bcl10-MALT1 signaling pathway mediates NF-κB activation in response to antigen receptor stimulation in lymphocytes and AT1R stimulation in liver cells. (Left) In lymphocytes, antigen-dependent NF-κB activation leads to cytokine production and cellular proliferation. (Right) In liver, Ang II-dependent NF-κB activation leads to a variety of proinflammatory effects that are implicated in the development of hepatic fibrosis/cirrhosis.
Paper: CARMA3/Bcl10/MALT1-dependent NF-κB activation mediates angiotensin II-responsive inflammatory signaling in nonimmune cells. Linda M. McAllister-Lucas, et al. Proc Natl Acad Sci U S A. 2007 Jan 2;104(1):139-144. PMC1766317, F5
Pathway figure: Model: A similar CARMA-Bcl10-MALT1 signaling pathway mediates NFKB activation in response to antigen receptor stimulation in lymphocytes and AT1R stimulation in liver cells
